MNXR102934: Phospholipid: diacylglycerol acyltransferase (18:1(9Z))

Reaction: 1,2-Diacyl-sn-glycerol (1,2-di-(11Z)-octadecenoyl, 18:1(11Z)/18:1(11Z)) + 1-octadecanoyl,2-(9Z)-octadecenoyl-sn-glycerol 3-phosphate = Triacylglycerol (18:1(11Z)/18:1(11Z)/18:1(9Z)) + 1-octadecanoyl-sn-glycero-3-phosphate
Not balanced or not checked.
Compounds:
- 1,2-Diacyl-sn-glycerol (1,2-di-(11Z)-octadecenoyl, 18:1(11Z)/18:1(11Z)) (MNXM145577; biggM:12dgr18111Z18111Z)
- 1-octadecanoyl,2-(9Z)-octadecenoyl-sn-glycerol 3-phosphate (MNXM145678; biggM:pa1801819Z)
- Triacylglycerol (18:1(11Z)/18:1(11Z)/18:1(9Z)) (MNXM728163; biggM:tag18111Z18111Z1819Z)
- 1-octadecanoyl-sn-glycero-3-phosphate (MNXM734212; chebi:74565), C21H41O7P, charge -2, SMILES CCCCCCCCCCCCCCCCCC(=O)OC[C@@H](O)COP(=O)([O-])[O-]

The same reaction in each source database:
- BiGG PLDAGAT18111Z18111Z1819Z2 (Phospholipid: diacylglycerol acyltransferase (18:1(9Z))): 1-octadecanoyl-sn-glycerol 3-phosphate + Triacylglycerol (18:1(11Z)/18:1(11Z)/18:1(9Z)) = 1,2-Diacyl-sn-glycerol (1,2-di-(11Z)-octadecenoyl, 18:1(11Z)/18:1(11Z)) + 1-octadecanoyl,2-(9Z)-octadecenoyl-sn-glycerol 3-phosphate
